Organism: Homo sapiens

Ligands in cell-cell communication lists:
KLRB1 (Killer cell lectin-like receptor subfamily B member 1): listed by CellPhoneDB v5, Cellinker (via LIANA), ConnectomeDB2025, LRdb, connectomeDB2020; most lists have ligand and receptor the other way round; ligand-receptor; plasma membrane ligand; PMID 24223577, 26829983
FAM3C (Protein FAM3C): listed by CellPhoneDB (via LIANA), LIANA consensus, NicheNet v2
ADIPOQ (Adiponectin): listed by CellPhoneDB (via LIANA), LIANA consensus

Receptor: CLEC2D
Protein name: C-type lectin domain family 2 member D